iSSON_1240: Transport, Outer Membrane Porin (part 2 of 2)
Organism: Shigella sonnei Ss046
271 reactions and 5 genes.

- Glycolate [extracellular space] ⇌ Glycolate [periplasm]. Glycolate transport via diffusion (extracellular to periplasm), encoded by phoE [SSON_0283] or ompF [SSON_0932] or SSON_1748 or ompC [SSON_2273].
- Hydrogen peroxide [extracellular space] ⇌ Hydrogen peroxide [periplasm]. Hydrogen peroxide transport via diffusion (external), encoded by phoE [SSON_0283] or ompF [SSON_0932] or SSON_1748 or ompC [SSON_2273].
- H2O [extracellular space] ⇌ H2O [periplasm]. H2O transport via diffusion (extracellular to periplasm), encoded by ompA [SSON_0961] or ompC [SSON_2273] or phoE [SSON_0283] or SSON_1748 or ompF [SSON_0932] (can also be spontaneous).
- Galactitol [extracellular space] ⇌ Galactitol [periplasm]. Galactitol transport via diffusion (extracellular to periplasm), encoded by phoE [SSON_0283] or ompF [SSON_0932] or SSON_1748 or ompC [SSON_2273].
- Hydrogen sulfide [extracellular space] ⇌ Hydrogen sulfide [periplasm]. H2s transport via diffusion (extracellular to periplasm), encoded by phoE [SSON_0283] or ompF [SSON_0932] or SSON_1748 or ompC [SSON_2273].
- Hydrogen [extracellular space] ⇌ Hydrogen [periplasm]. Hydrogen transport via diffusion (extracellular to periplasm), encoded by phoE [SSON_0283] or ompF [SSON_0932] or SSON_1748 or ompC [SSON_2273].
- GTP [extracellular space] ⇌ GTP [periplasm]. GTP transport via diffusion (extracellular to periplasm), encoded by phoE [SSON_0283] or ompF [SSON_0932] or SSON_1748 or ompC [SSON_2273].
- D-Galacturonate [extracellular space] ⇌ D-Galacturonate [periplasm]. D-galacturonate transport via diffusion (extracellular to periplasm), encoded by phoE [SSON_0283] or ompF [SSON_0932] or SSON_1748 or ompC [SSON_2273].
- 3-hydroxycinnamic acid [extracellular space] ⇌ 3-hydroxycinnamic acid [periplasm]. 3-hydroxycinnamic acid transport via diffusion (extracellular to periplasm), encoded by phoE [SSON_0283] or ompF [SSON_0932] or SSON_1748 or ompC [SSON_2273].
- Hexanoate (n-C6:0) [extracellular space] ⇌ Hexanoate (n-C6:0) [periplasm]. Hexanoate transport via diffusion (extracellular to periplasm), encoded by ompC [SSON_2273] or phoE [SSON_0283] or ompF [SSON_0932] or SSON_1748.
- Hypoxanthine [extracellular space] ⇌ Hypoxanthine [periplasm]. Hypoxanthine transport via diffusion (extracellular to periplasm), encoded by phoE [SSON_0283] or ompF [SSON_0932] or SSON_1748 or ompC [SSON_2273].
- H+ [extracellular space] ⇌ H+ [periplasm]. Proton transport via diffusion (extracellular to periplasm), encoded by ompF [SSON_0932] or SSON_1748 or ompC [SSON_2273] or phoE [SSON_0283].
- D-Galactose [extracellular space] ⇌ D-Galactose [periplasm]. D-galactose transport via diffusion (extracellular to periplasm), encoded by phoE [SSON_0283] or ompF [SSON_0932] or SSON_1748 or ompC [SSON_2273].
- Mercury charged 2 [extracellular space] ⇌ Mercury charged 2 [periplasm]. Mercury (Hg+2) transport via diffusion (extracellular to periplasm), encoded by phoE [SSON_0283] or ompF [SSON_0932] or SSON_1748 or ompC [SSON_2273].
- D-Glucosamine 6-phosphate [extracellular space] ⇌ D-Glucosamine 6-phosphate [periplasm]. D-glucosamine 6-phosphate transport via diffusion (extracellular to periplasm), encoded by phoE [SSON_0283] or ompF [SSON_0932] or SSON_1748 or ompC [SSON_2273].
- L-Histidine [extracellular space] ⇌ L-Histidine [periplasm]. L-histidine transport via diffusion (extracellular to periplasm), encoded by phoE [SSON_0283] or ompF [SSON_0932] or SSON_1748 or ompC [SSON_2273].
- L-Homoserine [extracellular space] ⇌ L-Homoserine [periplasm]. L-homoserine transport via diffusion (extracellular to periplasm), encoded by phoE [SSON_0283] or ompF [SSON_0932] or SSON_1748 or ompC [SSON_2273].
- L-Idonate [extracellular space] ⇌ L-Idonate [periplasm]. L-idonate transport via diffusion (extracellular to periplasm), encoded by phoE [SSON_0283] or ompF [SSON_0932] or SSON_1748 or ompC [SSON_2273].
- D-Glucosamine [extracellular space] ⇌ D-Glucosamine [periplasm]. D-glucosamine transport via diffusion (extracellular to periplasm), encoded by phoE [SSON_0283] or ompF [SSON_0932] or SSON_1748 or ompC [SSON_2273].
- 3-(3-hydroxy-phenyl)propionate [extracellular space] ⇌ 3-(3-hydroxy-phenyl)propionate [periplasm]. 3-(3-hydroxyphenyl)propionate transport via diffusion (extracellular to periplasm), encoded by ompF [SSON_0932] or SSON_1748 or ompC [SSON_2273] or phoE [SSON_0283].
- L-Isoleucine [extracellular space] ⇌ L-Isoleucine [periplasm]. L-isoleucine transport via diffusion (extracellular to periplasm), encoded by phoE [SSON_0283] or ompF [SSON_0932] or SSON_1748 or ompC [SSON_2273].
- IMP [extracellular space] ⇌ IMP [periplasm]. IMP transport via diffusion (extracellular to periplasm), encoded by phoE [SSON_0283] or ompF [SSON_0932] or SSON_1748 or ompC [SSON_2273].
- Indole [extracellular space] ⇌ Indole [periplasm]. Indole transport via diffusion (extracellular to periplasm), encoded by phoE [SSON_0283] or ompF [SSON_0932] or SSON_1748 or ompC [SSON_2273].
- Gamma-butyrobetaine [extracellular space] ⇌ Gamma-butyrobetaine [periplasm]. Gamma-butyrobetaine transport via diffusion (extracellular to periplasm), encoded by phoE [SSON_0283] or ompF [SSON_0932] or SSON_1748 or ompC [SSON_2273].
- Isethionic acid [extracellular space] ⇌ Isethionic acid [periplasm]. Isethionate transport via diffusion (extracellular to periplasm), encoded by phoE [SSON_0283] or ompF [SSON_0932] or SSON_1748 or ompC [SSON_2273].
- Myo-Inositol [extracellular space] ⇌ Myo-Inositol [periplasm]. Inositol transport via diffusion (extracellular to periplasm), encoded by phoE [SSON_0283] or ompF [SSON_0932] or SSON_1748 or ompC [SSON_2273].
- Potassium [extracellular space] ⇌ Potassium [periplasm]. Potassium transport via diffusion (extracellular to periplasm), encoded by phoE [SSON_0283] or ompF [SSON_0932] or SSON_1748 or ompC [SSON_2273].
- Lipoate [extracellular space] ⇌ Lipoate [periplasm]. Lipoate transport via diffusion (extracellular to periplasm), encoded by SSON_1748 or ompC [SSON_2273] or ompF [SSON_0932] or phoE [SSON_0283].
- L-Lactate [extracellular space] ⇌ L-Lactate [periplasm]. L-lactate transport via diffusion (extracellular to periplasm), encoded by ompF [SSON_0932] or SSON_1748 or ompC [SSON_2273] or phoE [SSON_0283].
- L-alanine-D-glutamate [extracellular space] ⇌ L-alanine-D-glutamate [periplasm]. L-alanyl-D-glutamate transport via diffusion (extracellular to periplasm), encoded by ompC [SSON_2273] or SSON_1748 or phoE [SSON_0283] or ompF [SSON_0932].
- L-alanine-L-glutamate [extracellular space] ⇌ L-alanine-L-glutamate [periplasm]. L-alanyl-L-glutamate transport via diffusion (extracellular to periplasm), encoded by ompC [SSON_2273] or SSON_1748 or phoE [SSON_0283] or ompF [SSON_0932].
- GDP [extracellular space] ⇌ GDP [periplasm]. GDP transport via diffusion (extracellular to periplasm), encoded by SSON_1748 or ompC [SSON_2273] or ompF [SSON_0932] or phoE [SSON_0283].
- Lactose [extracellular space] ⇌ Lactose [periplasm]. Lactose transport via diffusion (extracellular to periplasm), encoded by phoE [SSON_0283] or ompF [SSON_0932] or SSON_1748 or ompC [SSON_2273].
- L-Leucine [extracellular space] ⇌ L-Leucine [periplasm]. L-leucine transport via diffusion (extracellular to periplasm), encoded by phoE [SSON_0283] or ompF [SSON_0932] or SSON_1748 or ompC [SSON_2273].
- L-Lysine [extracellular space] ⇌ L-Lysine [periplasm]. L-lysine transport via diffusion (extracellular to periplasm), encoded by phoE [SSON_0283] or ompF [SSON_0932] or SSON_1748 or ompC [SSON_2273].
- L-Lyxose [extracellular space] ⇌ L-Lyxose [periplasm]. L-Lyxose transport via diffusion (extracellular to periplasm), encoded by phoE [SSON_0283] or ompF [SSON_0932] or SSON_1748 or ompC [SSON_2273].
- D-Malate [extracellular space] ⇌ D-Malate [periplasm]. D-Malate transport via diffusion (extracellular to periplasm), encoded by ompC [SSON_2273] or SSON_1748 or phoE [SSON_0283] or ompF [SSON_0932].
- L-Malate [extracellular space] ⇌ L-Malate [periplasm]. Malate transport via diffusion (extracellular to periplasm), encoded by phoE [SSON_0283] or ompF [SSON_0932] or SSON_1748 or ompC [SSON_2273].
- Melibiose [extracellular space] ⇌ Melibiose [periplasm]. Melibiose transport via diffusion (extracellular to periplasm), encoded by phoE [SSON_0283] or ompF [SSON_0932] or SSON_1748 or ompC [SSON_2273].
- D-Mannose 6-phosphate [extracellular space] ⇌ D-Mannose 6-phosphate [periplasm]. Mannose 6-phosphate transport via diffusion (extracellular to periplasm), encoded by phoE [SSON_0283] or ompF [SSON_0932] or SSON_1748 or ompC [SSON_2273].
- 2(alpha-D-Mannosyl)-D-glycerate [extracellular space] ⇌ 2(alpha-D-Mannosyl)-D-glycerate [periplasm]. 2-O-alpha-mannosyl-D-glycerate transport via diffusion (extracellular to periplasm), encoded by phoE [SSON_0283] or ompF [SSON_0932] or SSON_1748 or ompC [SSON_2273].
- Methanol [extracellular space] ⇌ Methanol [periplasm]. Methanol transport via diffusion (extracellular to periplasm), encoded by SSON_1748 or ompF [SSON_0932] or ompC [SSON_2273] or phoE [SSON_0283].
- D-Methionine [extracellular space] ⇌ D-Methionine [periplasm]. D-methionine transport via diffusion (extracellular to periplasm), encoded by phoE [SSON_0283] or ompF [SSON_0932] or SSON_1748 or ompC [SSON_2273].
- D-Mannose [extracellular space] ⇌ D-Mannose [periplasm]. D-mannose transport via diffusion (extracellular to periplasm), encoded by phoE [SSON_0283] or ompF [SSON_0932] or SSON_1748 or ompC [SSON_2273].
- D-Gluconate [extracellular space] ⇌ D-Gluconate [periplasm]. D-gluconate transport via diffusion (extracellular to periplasm), encoded by phoE [SSON_0283] or ompF [SSON_0932] or SSON_1748 or ompC [SSON_2273].
- L-Methionine Sulfoxide [extracellular space] ⇌ L-Methionine Sulfoxide [periplasm]. L-methionine S-oxide diffusion (extracellular), encoded by phoE [SSON_0283] or ompF [SSON_0932] or SSON_1748 or ompC [SSON_2273].
- L-methionine-R-sulfoxide [extracellular space] ⇌ L-methionine-R-sulfoxide [periplasm]. L-methionine R-oxide diffusion (extracellular), encoded by phoE [SSON_0283] or ompF [SSON_0932] or SSON_1748 or ompC [SSON_2273].
- L-Methionine [extracellular space] ⇌ L-Methionine [periplasm]. L-methionine transport via diffusion (extracellular to periplasm), encoded by phoE [SSON_0283] or ompF [SSON_0932] or SSON_1748 or ompC [SSON_2273].
- Magnesium [extracellular space] ⇌ Magnesium [periplasm]. Magnesium (Mg+2) transport via diffusion (extracellular to periplasm), encoded by phoE [SSON_0283] or ompF [SSON_0932] or SSON_1748 or ompC [SSON_2273].
- D-Mannitol [extracellular space] ⇌ D-Mannitol [periplasm]. Mannitol transport via diffusion (extracellular to periplasm), encoded by phoE [SSON_0283] or ompF [SSON_0932] or SSON_1748 or ompC [SSON_2273].
- Minocycline [extracellular space] ⇌ Minocycline [periplasm]. Minocycline transport via diffusion (extracellular to periplasm), encoded by SSON_1748 or ompC [SSON_2273] or ompF [SSON_0932] or phoE [SSON_0283].
- Manganese [extracellular space] ⇌ Manganese [periplasm]. Manganese (Mn+2) transport via diffusion (extracellular to periplasm), encoded by phoE [SSON_0283] or ompF [SSON_0932] or SSON_1748 or ompC [SSON_2273].
- Molybdate [extracellular space] ⇌ Molybdate [periplasm]. Molybdate transport via diffusion (extracellular to periplasm), encoded by phoE [SSON_0283] or ompF [SSON_0932] or SSON_1748 or ompC [SSON_2273].
- Methanesulfonate [extracellular space] ⇌ Methanesulfonate [periplasm]. Methanesulfonate transport via diffusion (extracellular to periplasm), encoded by phoE [SSON_0283] or ompF [SSON_0932] or SSON_1748 or ompC [SSON_2273].
- S-Methyl-L-methionine [extracellular space] ⇌ S-Methyl-L-methionine [periplasm]. S-methyl-L-methionine transport via diffusion (extracellular to periplasm), encoded by phoE [SSON_0283] or ompF [SSON_0932] or SSON_1748 or ompC [SSON_2273].
- Nitrous oxide [extracellular space] ⇌ Nitrous oxide [periplasm]. Nitrious oxide transport via diffusion (extracellular to periplasm), encoded by phoE [SSON_0283] or ompF [SSON_0932] or SSON_1748 or ompC [SSON_2273].
- Nicotinate [extracellular space] ⇌ Nicotinate [periplasm]. Nicotinic acid transport via diffusion (extracellular to periplasm), encoded by phoE [SSON_0283] or ompF [SSON_0932] or SSON_1748 or ompC [SSON_2273].
- Sodium [extracellular space] ⇌ Sodium [periplasm]. Sodium transport via diffusion (extracellular to periplasm), encoded by phoE [SSON_0283] or ompF [SSON_0932] or SSON_1748 or ompC [SSON_2273].
- Ornithine [extracellular space] ⇌ Ornithine [periplasm]. Ornithine transport via diffusion (extracellular to periplasm), encoded by phoE [SSON_0283] or ompF [SSON_0932] or SSON_1748 or ompC [SSON_2273].
- Orotate [extracellular space] ⇌ Orotate [periplasm]. Orotate transport via diffusion (extracellular to periplasm), encoded by ompC [SSON_2273] or SSON_1748 or ompF [SSON_0932] or phoE [SSON_0283].
- Superoxide anion [extracellular space] ⇌ Superoxide anion [periplasm]. Superoxide anion transport via diffusion (extracellular to periplasm), encoded by SSON_1748 or ompC [SSON_2273] or phoE [SSON_0283] or ompF [SSON_0932].
- O2 [extracellular space] ⇌ O2 [periplasm]. Oxygen transport via diffusion (extracellular to periplasm), encoded by phoE [SSON_0283] or ompF [SSON_0932] or SSON_1748 or ompC [SSON_2273].
- Octanoate (n-C8:0) [extracellular space] ⇌ Octanoate (n-C8:0) [periplasm]. Octanoate transport via diffusion (extracellular to periplasm), encoded by phoE [SSON_0283] or ompF [SSON_0932] or SSON_1748 or ompC [SSON_2273].
- Phenylacetaldehyde [extracellular space] ⇌ Phenylacetaldehyde [periplasm]. Phenethylacetaldehyde transport via diffusion (extracellular to periplasm), encoded by phoE [SSON_0283] or ompF [SSON_0932] or SSON_1748 or ompC [SSON_2273].
- Ammonium [extracellular space] ⇌ Ammonium [periplasm]. Ammonia transport via diffusion (extracellular to periplasm), encoded by phoE [SSON_0283] or ompF [SSON_0932] or SSON_1748 or ompC [SSON_2273].
- Phenethylamine [extracellular space] ⇌ Phenethylamine [periplasm]. Phenethylamine transport via diffusion (extracellular to periplasm), encoded by phoE [SSON_0283] or ompF [SSON_0932] or SSON_1748 or ompC [SSON_2273].
- Nickel [extracellular space] ⇌ Nickel [periplasm]. Nickel transport via diffusion (extracellular to periplasm), encoded by phoE [SSON_0283] or ompF [SSON_0932] or SSON_1748 or ompC [SSON_2273].
- L-Phenylalanine [extracellular space] ⇌ L-Phenylalanine [periplasm]. L-phenylalanine transport via diffusion (extracellular to periplasm), encoded by phoE [SSON_0283] or ompF [SSON_0932] or SSON_1748 or ompC [SSON_2273].
- Phosphate [extracellular space] ⇌ Phosphate [periplasm]. Phosphate transport via diffusion (extracellular to periplasm), encoded by phoE [SSON_0283] or ompF [SSON_0932] or SSON_1748 or ompC [SSON_2273].
- NMN [extracellular space] ⇌ NMN [periplasm]. NMN transport via diffusion (extracellular to periplasm), encoded by phoE [SSON_0283] or ompF [SSON_0932] or SSON_1748 or ompC [SSON_2273].
- Propanal [extracellular space] ⇌ Propanal [periplasm]. Propanal transport via diffusion (extracellular to periplasm), encoded by phoE [SSON_0283] or ompF [SSON_0932] or SSON_1748 or ompC [SSON_2273].
- Propionate (n-C3:0) [extracellular space] ⇌ Propionate (n-C3:0) [periplasm]. Propionate transport via diffusion, encoded by SSON_1748 or ompF [SSON_0932] or ompC [SSON_2273] or phoE [SSON_0283].
- Nitrite [extracellular space] ⇌ Nitrite [periplasm]. Nitrite transport via diffusion (extracellular to periplasm), encoded by phoE [SSON_0283] or ompF [SSON_0932] or SSON_1748 or ompC [SSON_2273].
- (R)-Pantothenate [extracellular space] ⇌ (R)-Pantothenate [periplasm]. Pantothenate transport via diffusion (extracellular to periplasm), encoded by phoE [SSON_0283] or ompF [SSON_0932] or SSON_1748 or ompC [SSON_2273].
- Phenylpropanoate [extracellular space] ⇌ Phenylpropanoate [periplasm]. 3-phenylpropionate transport via diffusion (extracellular to periplasm), encoded by phoE [SSON_0283] or ompF [SSON_0932] or SSON_1748 or ompC [SSON_2273].
- Phosphonate [extracellular space] ⇌ Phosphonate [periplasm]. Phosphonate transport via diffusion (extracellular to periplasm), encoded by phoE [SSON_0283] or ompF [SSON_0932] or SSON_1748 or ompC [SSON_2273].
- Nitrate [extracellular space] ⇌ Nitrate [periplasm]. Nitrate transport via diffusion (extracellular to periplasm), encoded by SSON_1748 or phoE [SSON_0283] or ompF [SSON_0932] or ompC [SSON_2273].
- L-Prolinylglycine [extracellular space] ⇌ L-Prolinylglycine [periplasm]. L-Prolinylglycine transport via diffusion (extracellular to periplasm), encoded by phoE [SSON_0283] or ompF [SSON_0932] or SSON_1748 or ompC [SSON_2273].
- L-Proline [extracellular space] ⇌ L-Proline [periplasm]. L-proline transport via diffusion (extracellular to periplasm), encoded by SSON_1748 or ompC [SSON_2273] or phoE [SSON_0283] or ompF [SSON_0932].
- Putrescine [extracellular space] ⇌ Putrescine [periplasm]. Putrescine transport via diffusion (extracellular to periplasm), encoded by phoE [SSON_0283] or ompF [SSON_0932] or SSON_1748 or ompC [SSON_2273].
- Psicoselysine [extracellular space] ⇌ Psicoselysine [periplasm]. Psicoselysine transporter via diffusion (extracellular), encoded by ompC [SSON_2273] or SSON_1748 or phoE [SSON_0283] or ompF [SSON_0932].
- Pyridoxamine [extracellular space] ⇌ Pyridoxamine [periplasm]. Pyridoxamine transport via diffusion (extracellular), encoded by ompC [SSON_2273] or ompF [SSON_0932] or SSON_1748 or phoE [SSON_0283].
- Pyridoxine [extracellular space] ⇌ Pyridoxine [periplasm]. Pyridoxine transport via diffusion (extracellular), encoded by ompC [SSON_2273] or ompF [SSON_0932] or SSON_1748 or phoE [SSON_0283].
- O-Phospho-L-serine [extracellular space] ⇌ O-Phospho-L-serine [periplasm]. Phospho-L-serine transport via diffusion (extracellular to periplasm), encoded by phoE [SSON_0283] or ompF [SSON_0932] or SSON_1748 or ompC [SSON_2273].
- Pyridoxal [extracellular space] ⇌ Pyridoxal [periplasm]. Pyridoxal transport via diffusion (extracellular), encoded by ompC [SSON_2273] or ompF [SSON_0932] or SSON_1748 or phoE [SSON_0283].
- Pyruvate [extracellular space] ⇌ Pyruvate [periplasm]. Pyruvate transport via diffusion (extracellular to periplasm), encoded by phoE [SSON_0283] or ompF [SSON_0932] or SSON_1748 or ompC [SSON_2273].
- D-Ribose [extracellular space] ⇌ D-Ribose [periplasm]. Ribose transport via diffusion (extracellular to periplasm), encoded by phoE [SSON_0283] or ompF [SSON_0932] or SSON_1748 or ompC [SSON_2273].
- Nitric oxide [extracellular space] ⇌ Nitric oxide [periplasm]. Nitric oxide transport via diffusion (extracellular to periplasm), encoded by phoE [SSON_0283] or ompF [SSON_0932] or SSON_1748 or ompC [SSON_2273].
- Quinate [extracellular space] ⇌ Quinate [periplasm]. Quinate transport via diffusion (extracellular to periplasm), encoded by ompC [SSON_2273] or SSON_1748 or phoE [SSON_0283] or ompF [SSON_0932].
- L-Rhamnose [extracellular space] ⇌ L-Rhamnose [periplasm]. L-rhamnose transport via diffusion (extracellular to periplasm), encoded by ompC [SSON_2273] or phoE [SSON_0283] or ompF [SSON_0932] or SSON_1748.
- Alpha-D-Ribose 5-phosphate [extracellular space] ⇌ Alpha-D-Ribose 5-phosphate [periplasm]. Ribose 5-phosphate transport via diffusion (extracellular to periplasm), encoded by phoE [SSON_0283] or ompF [SSON_0932] or SSON_1748 or ompC [SSON_2273].
- Succinate [extracellular space] ⇌ Succinate [periplasm]. Succinate transport via diffusion (extracellular to periplasm), encoded by phoE [SSON_0283] or ompF [SSON_0932] or SSON_1748 or ompC [SSON_2273].
- D-Sorbitol [extracellular space] ⇌ D-Sorbitol [periplasm]. D-sorbitol transport via diffusion (extracellular to periplasm), encoded by phoE [SSON_0283] or ompF [SSON_0932] or SSON_1748 or ompC [SSON_2273].
- L-Threonine [extracellular space] ⇌ L-Threonine [periplasm]. L-threonine transport via diffusion (extracellular to periplasm), encoded by phoE [SSON_0283] or ompF [SSON_0932] or SSON_1748 or ompC [SSON_2273].
- Thymine [extracellular space] ⇌ Thymine [periplasm]. Thymine transport via diffusion (extracellular to periplasm), encoded by ompF [SSON_0932] or SSON_1748 or ompC [SSON_2273] or phoE [SSON_0283].
- Selenate [extracellular space] ⇌ Selenate [periplasm]. Selenate transport via diffusion (extracellular to periplasm), encoded by SSON_1748 or ompF [SSON_0932] or ompC [SSON_2273] or phoE [SSON_0283].
- Trimethylamine N-oxide [extracellular space] ⇌ Trimethylamine N-oxide [periplasm]. Trimethylamine N-oxide transport via diffusion (extracellular to periplasm), encoded by phoE [SSON_0283] or ompF [SSON_0932] or SSON_1748 or ompC [SSON_2273].
- Trimethylamine [extracellular space] ⇌ Trimethylamine [periplasm]. Trimethylamine transport via diffusion (extracellular to periplasm), encoded by phoE [SSON_0283] or ompF [SSON_0932] or SSON_1748 or ompC [SSON_2273].
- L-Serine [extracellular space] ⇌ L-Serine [periplasm]. L-serine transport via diffusion (extracellular to periplasm), encoded by phoE [SSON_0283] or ompF [SSON_0932] or SSON_1748 or ompC [SSON_2273].
- Trehalose [extracellular space] ⇌ Trehalose [periplasm]. Trehalose transport via diffusion (extracellular to periplasm), encoded by phoE [SSON_0283] or ompF [SSON_0932] or SSON_1748 or ompC [SSON_2273].
- Shikimate [extracellular space] ⇌ Shikimate [periplasm]. Shikimate transport via diffusion (extracellular to periplasm), encoded by phoE [SSON_0283] or ompF [SSON_0932] or SSON_1748 or ompC [SSON_2273].
- Sucrose [extracellular space] ⇌ Sucrose [periplasm]. Sucrose transport transport via diffusion (extracellular to periplasm), encoded by phoE [SSON_0283] or ompF [SSON_0932] or SSON_1748 or ompC [SSON_2273].
- Selenite [extracellular space] ⇌ Selenite [periplasm]. Selenite transport via diffusion (extracellular to periplasm), encoded by SSON_1748 or ompF [SSON_0932] or ompC [SSON_2273] or phoE [SSON_0283].
- Sulfur dioxide [extracellular space] ⇌ Sulfur dioxide [periplasm]. SO2 transport via diffusion (extracellular to periplasm), encoded by phoE [SSON_0283] or ompF [SSON_0932] or SSON_1748 or ompC [SSON_2273].
- Sulfite [extracellular space] ⇌ Sulfite [periplasm]. Sulfite transport via diffusion (extracellular to periplasm), encoded by phoE [SSON_0283] or ompF [SSON_0932] or SSON_1748 or ompC [SSON_2273].
- L-Tryptophan [extracellular space] ⇌ L-Tryptophan [periplasm]. L-tryptophan transport via diffusion (extracellular to periplasm), encoded by phoE [SSON_0283] or ompF [SSON_0932] or SSON_1748 or ompC [SSON_2273].
- Thiosulfate [extracellular space] ⇌ Thiosulfate [periplasm]. Thiosulfate transport via diffusion (extracellular to periplasm), encoded by phoE [SSON_0283] or ompF [SSON_0932] or SSON_1748 or ompC [SSON_2273].
- Sulfate [extracellular space] ⇌ Sulfate [periplasm]. Sulfate transport via diffusion (extracellular to periplasm), encoded by phoE [SSON_0283] or ompF [SSON_0932] or SSON_1748 or ompC [SSON_2273].
- Tetracycline [extracellular space] ⇌ Tetracycline [periplasm]. Tetracycline transport via diffusion (extracellular to periplasm), encoded by SSON_1748 or ompC [SSON_2273] or ompF [SSON_0932] or phoE [SSON_0283].
- Tungstate [extracellular space] ⇌ Tungstate [periplasm]. Tungstate transport via diffusion (extracellular to periplasm), encoded by ompC [SSON_2273] or SSON_1748 or phoE [SSON_0283] or ompF [SSON_0932].
- Spermidine [extracellular space] ⇌ Spermidine [periplasm]. Spermidine transport via diffusion (extracellular to periplasm), encoded by phoE [SSON_0283] or ompF [SSON_0932] or SSON_1748 or ompC [SSON_2273].
- Tyramine [extracellular space] ⇌ Tyramine [periplasm]. Tyramine transport via diffusion (extracellular to periplasm), encoded by phoE [SSON_0283] or ompF [SSON_0932] or SSON_1748 or ompC [SSON_2273].
- Phosphotyrosine [extracellular space] ⇌ Phosphotyrosine [periplasm]. Phopho-L-tyrosine transport via diffusion (extracellular to periplasm), encoded by ompC [SSON_2273] or phoE [SSON_0283] or ompF [SSON_0932] or SSON_1748.
- L-Tyrosine [extracellular space] ⇌ L-Tyrosine [periplasm]. L-tyrosine transport via diffusion (extracellular to periplasm), encoded by phoE [SSON_0283] or ompF [SSON_0932] or SSON_1748 or ompC [SSON_2273].
- Sulfoacetate [extracellular space] ⇌ Sulfoacetate [periplasm]. Sulfoaceate transport via diffusion (extracellular to periplasm), encoded by SSON_1748 or ompC [SSON_2273] or phoE [SSON_0283] or ompF [SSON_0932].
- UDP-N-acetyl-D-glucosamine [extracellular space] ⇌ UDP-N-acetyl-D-glucosamine [periplasm]. UDP-N-acetyl-D-glucosamine transport via diffusion (extracellular to periplasm), encoded by phoE [SSON_0283] or ompF [SSON_0932] or SSON_1748 or ompC [SSON_2273].
- L-Valine [extracellular space] ⇌ L-Valine [periplasm]. L-valine transport via diffusion (extracellular to periplasm), encoded by phoE [SSON_0283] or ompF [SSON_0932] or SSON_1748 or ompC [SSON_2273].
- Xanthine [extracellular space] ⇌ Xanthine [periplasm]. Xanthine transport via diffusion (extracellular to periplasm), encoded by phoE [SSON_0283] or ompF [SSON_0932] or SSON_1748 or ompC [SSON_2273].
- Xanthosine 5'-phosphate [extracellular space] ⇌ Xanthosine 5'-phosphate [periplasm]. XMP transport via diffusion (extracellular to periplasm), encoded by phoE [SSON_0283] or ompF [SSON_0932] or SSON_1748 or ompC [SSON_2273].
- UDP-N-acetyl-D-galactosamine [extracellular space] ⇌ UDP-N-acetyl-D-galactosamine [periplasm]. UDP-N-acetyl-D-galactosamine transport via diffusion (extracellular to periplasm), encoded by phoE [SSON_0283] or ompF [SSON_0932] or SSON_1748 or ompC [SSON_2273].
- Xanthosine [extracellular space] ⇌ Xanthosine [periplasm]. Xanthosine transport via diffusion (extracellular to periplasm), encoded by phoE [SSON_0283] or ompF [SSON_0932] or SSON_1748 or ompC [SSON_2273].
- D-tartrate [extracellular space] ⇌ D-tartrate [periplasm]. D-tartrate transport via diffusion (extracellular to periplasm), encoded by SSON_1748 or ompC [SSON_2273] or phoE [SSON_0283] or ompF [SSON_0932].
- UDPgalactose [extracellular space] ⇌ UDPgalactose [periplasm]. UDPgalactose transport via diffusion (extracellular to periplasm), encoded by phoE [SSON_0283] or ompF [SSON_0932] or SSON_1748 or ompC [SSON_2273].
- UDP-D-glucuronate [extracellular space] ⇌ UDP-D-glucuronate [periplasm]. UDP-D-glucuronate transport via diffusion (extracellular to periplasm), encoded by phoE [SSON_0283] or ompF [SSON_0932] or SSON_1748 or ompC [SSON_2273].
- L-Xylulose [extracellular space] ⇌ L-Xylulose [periplasm]. L-xylulose transport via diffusion (extracellular to periplasm), encoded by phoE [SSON_0283] or ompF [SSON_0932] or SSON_1748 or ompC [SSON_2273].
- D-Xylose [extracellular space] ⇌ D-Xylose [periplasm]. D-xylose transport via diffusion (extracellular to periplasm), encoded by phoE [SSON_0283] or ompF [SSON_0932] or SSON_1748 or ompC [SSON_2273].
- UDPglucose [extracellular space] ⇌ UDPglucose [periplasm]. UDPglucose transport via diffusion (extracellular to periplasm), encoded by phoE [SSON_0283] or ompF [SSON_0932] or SSON_1748 or ompC [SSON_2273].
- Zinc [extracellular space] ⇌ Zinc [periplasm]. Zinc (Zn+2) transport via diffusion (extracellular to periplasm), encoded by phoE [SSON_0283] or ompF [SSON_0932] or SSON_1748 or ompC [SSON_2273].
- L-tartrate [extracellular space] ⇌ L-tartrate [periplasm]. Tartrate transport via diffusion (extracellular to periplasm), encoded by phoE [SSON_0283] or ompF [SSON_0932] or SSON_1748 or ompC [SSON_2273].
- UMP [extracellular space] ⇌ UMP [periplasm]. UMP transport via diffusion (extracellular to periplasm), encoded by ompF [SSON_0932] or SSON_1748 or ompC [SSON_2273] or phoE [SSON_0283].
- Uracil [extracellular space] ⇌ Uracil [periplasm]. Uracil transport via diffusion (extracellular to periplasm), encoded by phoE [SSON_0283] or ompF [SSON_0932] or SSON_1748 or ompC [SSON_2273].
- Urea [extracellular space] ⇌ Urea [periplasm]. Urea transport via diffusion (extracellular to periplasm), encoded by phoE [SSON_0283] or ompF [SSON_0932] or SSON_1748 or ompC [SSON_2273].
- Taurine [extracellular space] ⇌ Taurine [periplasm]. Taurine transport via diffusion (extracellular to periplasm), encoded by phoE [SSON_0283] or ompF [SSON_0932] or SSON_1748 or ompC [SSON_2273].
- Thiocyanate [extracellular space] ⇌ Thiocyanate [periplasm]. Thiocyanate transport via diffusion (extracellular to periplasm), encoded by phoE [SSON_0283] or ompF [SSON_0932] or SSON_1748 or ompC [SSON_2273].
- Thymidine [extracellular space] ⇌ Thymidine [periplasm]. Thymidine transport via diffusion (extracellular to periplasm), encoded by phoE [SSON_0283] or ompF [SSON_0932] or SSON_1748 or ompC [SSON_2273].
- Thiamin [extracellular space] ⇌ Thiamin [periplasm]. Thiamine transport via diffusion (extracellular to periplasm), encoded by phoE [SSON_0283] or ompF [SSON_0932] or SSON_1748 or ompC [SSON_2273].
- L-Threonine O-3-phosphate [extracellular space] ⇌ L-Threonine O-3-phosphate [periplasm]. Phospho-L-threonine transport via diffusion (extracellular to periplasm), encoded by phoE [SSON_0283] or ompF [SSON_0932] or SSON_1748 or ompC [SSON_2273].
- D Arabinose [extracellular space] ⇌ D Arabinose [periplasm]. D-arabinose transport via diffusion (extracellular to periplasm), encoded by phoE [SSON_0283] or ompF [SSON_0932] or SSON_1748 or ompC [SSON_2273].